Curated chemical-gene interactions, Comparative Toxicogenomics Database
Organism: Homo sapiens

The compound results in increased expression of mRNA:
- AREG, BHLHE40, ESR1, PSEN2, SGK1, STC1, TMTC1, TPR (PMID 38381479)

The compound results in decreased activity of protein:
- HSD3B1 (PMID 39159849)
- KCNH2 (PMID 28551711)

Interactions in context:
- the compound binds to and results in decreased activity of AR protein (PMID 15537743, 24004914)
- the compound inhibits the reaction [Dihydrotestosterone results in increased activity of AR protein] (PMID 12730620)
- the compound inhibits the reaction [Metribolone binds to and results in increased activity of AR protein] (PMID 24004914)
- the compound inhibits the reaction [Metribolone results in increased activity of AR protein] (PMID 18324785)
- Polystyrenes promotes the reaction [the compound results in increased expression of AREG mRNA] (PMID 38381479)
- Polystyrenes promotes the reaction [the compound results in increased expression of BHLHE40 mRNA] (PMID 38381479)
- [the compound co-treated with Polystyrenes] results in increased expression of BIRC2 mRNA (PMID 38381479)
- [the compound co-treated with Polystyrenes] results in decreased expression of CAPNS1 mRNA (PMID 38381479)
- [the compound co-treated with Polystyrenes] results in increased expression of CEP295 mRNA (PMID 38381479)
- [the compound co-treated with Polystyrenes] results in increased expression of DPYSL2 mRNA (PMID 38381479)
- the compound binds to and results in increased activity of ESR1 protein (PMID 24004914)
- Polystyrenes promotes the reaction [the compound results in increased expression of ESR1 mRNA] (PMID 38381479)
- the compound inhibits the reaction [GSTP1 protein results in increased metabolism of 1-chloro-2,4-dinitrobenzene-glutathione conjugate] (PMID 23769903)
- [the compound co-treated with Polystyrenes] results in increased expression of H2BC11 mRNA (PMID 38381479)
- [the compound co-treated with Polystyrenes] results in decreased expression of KRT86 mRNA (PMID 38381479)
- [the compound co-treated with Polystyrenes] results in decreased expression of MEX3B mRNA (PMID 38381479)
- [the compound co-treated with Polystyrenes] results in decreased expression of N4BP3 mRNA (PMID 38381479)
- [the compound co-treated with Polystyrenes] results in increased expression of NRIP1 mRNA (PMID 38381479)
- the compound binds to and results in decreased activity of PGR protein (PMID 15537743)
- Polystyrenes promotes the reaction [the compound results in increased expression of PSEN2 mRNA] (PMID 38381479)
- [the compound co-treated with Polystyrenes] results in increased expression of RASGRP1 mRNA (PMID 38381479)
- Fulvestrant inhibits the reaction [[Polystyrenes co-treated with the compound] results in increased expression of SGK1 protein] (PMID 38381479)
- [Polystyrenes co-treated with the compound] results in increased expression of SGK1 protein (PMID 38381479)
- Polystyrenes results in increased expression of [the compound results in increased expression of SGK1 mRNA] (PMID 38381479)
- Polystyrenes results in increased expression of [the compound results in increased expression of STC1 mRNA] (PMID 38381479)
- Polystyrenes promotes the reaction [the compound results in increased expression of TMTC1 mRNA] (PMID 38381479)
- Polystyrenes promotes the reaction [the compound results in increased expression of TPR mRNA] (PMID 38381479)
- [the compound co-treated with Polystyrenes] results in decreased expression of VASN mRNA (PMID 38381479)
- [the compound co-treated with Polystyrenes] results in increased expression of YY2 mRNA (PMID 38381479)
- [the compound co-treated with Polystyrenes] results in increased expression of ZDHHC20 mRNA (PMID 38381479)

Effects on cell and tissue processes:
- the compound results in increased cell population proliferation, in MCF-7 Cells (PMID 24004914)
- [the compound co-treated with Polystyrenes] results in increased positive regulation of cell population proliferation, in MCF-7 Cells (PMID 38381479)
- the compound results in increased positive regulation of cell population proliferation, in MCF-7 Cells (PMID 38381479)
- SGK1 protein promotes the reaction [[the compound co-treated with Polystyrenes] results in increased positive regulation of cell population proliferation], in MCF-7 Cells (PMID 38381479)
- the compound results in increased positive regulation of intracellular estrogen receptor signaling pathway, in Mammary Glands, Human, Cell Line (PMID 25449125)

Compound: homosalate (MeSH C060446)
